Heterotrimeric G-protein signaling pathway-Gq alpha and Go alpha mediated pathway
Source: PANTHER, through Pathway Commons. Organism: Homo sapiens.
Pathway Commons derived these pairs by rule from the database's reactions. Any PMIDs belong to those reactions, and may not test the pair.

Network:
1D-myo-inositol 1,4,5-trisphosphate affects ITPR1 [PMID 13678960, 15343367, 33408296]; ITPR2; ITPR3 [PMID 13678960, 15343367].
diglyceride affects PRKCA, PRKCB, PRKCG, PRKCH, PRKCI, PRKCZ [PMID 13678960]; PRKCD [PMID 11399424, 11749377, 13678960, 16216232, 16678913]; PRKCE [PMID 11749377, 13678960, 16678913]; PRKCQ [PMID 13678960, 15221855, 15343367]; RASGRP1 [PMID 15221855, 15343367]; RASGRP2, RASGRP3, RASGRP4.
calcium(2+) affects PRKCA, PRKCB, PRKCD, PRKCE, PRKCG, PRKCH, PRKCI, PRKCQ, PRKCZ, RASGRP1, RASGRP2, RASGRP3, RASGRP4.
ligand affects ADORA1, ADORA2A, ADORA2B, ADORA3, BDKRB1, BDKRB2, CHRM1, CHRM2, CHRM3, CHRM4, CHRM5, DRD1, DRD2, DRD4, DRD5, GNA11, GNA14, GNA15, GNAO1, GNAQ, GNB1, GNB2, GNB4, GNG10, GNG12, GNG13, GNG2, GNG3, GNG4, GNG5, GNG7, GNG8, GNGT1, GNGT2, GNRHR, GPR45, GRM1, GRM2, GRM3, GRM4, GRM5, GRM6, GRM7, GRM8, OPRD1, OPRK1, OPRL1, OPRM1, SSTR1, SSTR2, SSTR3, SSTR4, SSTR5.
ARHGEF1 changes the state of RHOA [PMID 1907371, 7479768, 7721814, 7753201, 8276860, 8297393 and 134 more].
Each of GNA11, GNA14, GNA15, GNAQ changes the state of ARHGEF1, PLCB4; PLCB1, PLCB3 [PMID 1328213, 8316840, 9115251, 12039967]; PLCB2 [PMID 1328213, 8316840, 9115251, 10766244, 10779527, 12039967 and 2 more].
Each of GNB1, GNB2, GNB4, GNG10, GNG12, GNG2, GNG3, GNG4, GNG5, GNG7, GNG8, GNGT2 changes the state of CACNA1A, CACNA1B, CACNA1E, GARNL3, RAP1GAP.
Each of GNG13, GNGT1 changes the state of CACNA1A, CACNA1B, CACNA1E, GARNL3, GNB1, GNB2, GNB3, GNB4, GNG10, GNG12, GNG2, GNG3, GNG4, GNG5, GNG7, GNG8, GNGT2, RAP1GAP.
Each of GPSM1, GPSM2 changes the state of GNAO1; GNB1, GNB2, GNB4, GNG10, GNG12, GNG13, GNG2, GNG3, GNG4, GNG5, GNG7, GNG8, GNGT1, GNGT2 [PMID 2534964, 2748346, 2834384, 3086311, 3113327, 8015379 and 10 more].
Each of PLCB1, PLCB2, PLCB3 changes the state of ITPR1, ITPR2 [PMID 1333955, 1374290, 1376928, 1599430, 1644792, 1705565 and 26 more]; ITPR3 [PMID 1333955, 1374290, 1376928, 1599430, 1644792, 1705565 and 29 more].
PLCB4 changes the state of ITPR1, ITPR2 [PMID 1333955, 1644792, 2550068, 2841328, 7612269, 7890667 and 18 more]; ITPR3 [PMID 1333955, 1644792, 2550068, 2841328, 7612269, 7890667 and 21 more].
RAP1GAP changes the state of RAP1A, RAP1B [PMID 1846040, 9346962, 15632203, 16076873].
RASGRP1 changes the state of RAP1A, RAP1B [PMID 10753869, 12006644, 12585966, 15334074, 15469846, 16076873 and 1 more].
RASGRP2 changes the state of RAP1A [PMID 10753869, 12006644, 12585966, 14702343, 15334074, 15469846 and 2 more]; RAP1B [PMID 10753869, 12006644, 12585966, 15334074, 15469846, 16076873 and 1 more].
Each of RGS18, RGS19, RGS2, RGS3 changes the state of GNA11, GNA14, GNA15, GNAQ [PMID 7937899].
ARHGEF1 controls phosphorylation of GNA11, GNA14, GNA15, GNAQ, RHOA.
Each of GARNL3, RAP1GAP, RASGRP1, RASGRP2, RASGRP3, RASGRP4 controls phosphorylation of DNAJC27, RAP1A, RAP1B.
GRK2 controls phosphorylation of ADORA1, ADORA2A, ADORA2B, ADORA3, BDKRB1, BDKRB2, CHRM1, CHRM3, CHRM4, CHRM5, DRD1, DRD2, DRD4, DRD5, GNRHR, GPR45, GRM1, GRM2, GRM3, GRM4, GRM5, GRM6, GRM7, GRM8, OPRK1, SSTR1, SSTR2, SSTR3, SSTR4; CHRM2 [PMID 8119296, 9162044, 22275358]; OPRD1 [PMID 10893226, 16135360, 17322005, 18395423, 18463167, 19344370 and 2 more]; OPRL1 [PMID 23086955, 30914485, 35504962]; OPRM1 [PMID 18463167, 21292762, 22375000, 35504962]; SSTR5 [PMID 23418396, 24637622].
GRK3 controls phosphorylation of ADORA1, ADORA2A, ADORA2B, ADORA3, BDKRB1, BDKRB2, CHRM1, CHRM2, CHRM3, CHRM4, CHRM5, DRD1, DRD2, DRD4, DRD5, GNRHR, GPR45, GRM1, GRM2, GRM3, GRM4, GRM5, GRM6, GRM7, GRM8, OPRK1, OPRM1, SSTR1, SSTR3, SSTR4, SSTR5; OPRD1 [PMID 10893226, 16135360, 17322005, 18395423, 18463167, 19344370 and 2 more]; OPRL1 [PMID 23086955, 30914485, 35504962]; SSTR2 [PMID 21330405, 21343287, 22538189, 23418396, 24565897, 24637622 and 1 more].
GRK4 controls phosphorylation of ADORA1, ADORA2A, ADORA2B, ADORA3, BDKRB1, CHRM1, CHRM2, CHRM3, CHRM4, CHRM5, DRD1, DRD2, DRD4, DRD5, GNRHR, GPR45, GRM1, GRM2, GRM3, GRM4, GRM5, GRM6, GRM7, GRM8, OPRD1, OPRK1, OPRL1, OPRM1, SSTR1, SSTR2, SSTR3, SSTR4, SSTR5; BDKRB2 [PMID 11517230, 22617229, 23911959, 24670416, 24719451, 27251275].
Each of GRK5, GRK6, GRK7, KCNJ3, KCNJ5, KCNJ6, KCNJ9 controls phosphorylation of ADORA1, ADORA2A, ADORA2B, ADORA3, BDKRB1, BDKRB2, CHRM1, CHRM2, CHRM3, CHRM4, CHRM5, DRD1, DRD2, DRD4, DRD5, GNRHR, GPR45, GRM1, GRM2, GRM3, GRM4, GRM5, GRM6, GRM7, GRM8, OPRD1, OPRK1, OPRL1, OPRM1, SSTR1, SSTR2, SSTR3, SSTR4, SSTR5.
Each of RGS1, RGS11, RGS12, RGS13, RGS14, RGS16, RGS17, RGS18, RGS19, RGS2, RGS3, RGS4, RGS5, RGS6, RGS7, RGS8, RGS9 controls phosphorylation of GNA11, GNA14, GNA15, GNAO1, GNAQ.
1-phosphatidyl-1D-myo-inositol 4,5-bisphosphate is consumed under control of PLCB1 [PMID 11672421, 11752597, 15219998, 15343367, 17376402]; PLCB2 [PMID 1644792, 11672421, 11752597, 15219998, 15343367, 17376402]; PLCB3, PLCB4 [PMID 1644792, 2167438, 7607669, 7612006, 7633416, 7789993 and 21 more].
1-phosphatidyl-1D-myo-inositol 4,5-bisphosphate is used to produce 1D-myo-inositol 1,4,5-trisphosphate [PMID 7486687, 10579907, 11399424, 11672421, 11752597, 13678960 and 5 more].
Each of ARHGEF1, GARNL3, RAP1GAP, RGS1, RGS11, RGS12, RGS13, RGS14, RGS16, RGS17, RGS18, RGS19, RGS2, RGS3, RGS4, RGS5, RGS6, RGS7, RGS8, RGS9 controls production of L-proline.
Each of PLCB1, PLCB2, PLCB3 controls production of 1D-myo-inositol 1,4,5-trisphosphate [PMID 1319997, 1328213, 1708307, 2558572, 3144974, 7683662 and 35 more].
PLCB4 controls production of 1D-myo-inositol 1,4,5-trisphosphate [PMID 11672421, 11752597, 15219998, 15343367, 17376402].
Each of ITPR1, ITPR2, ITPR3 controls transport of the chemical calcium(2+) [PMID 1693919, 11413485, 12471263, 15545263, 16920709, 17429043 and 5 more].
Each of TRPC1, TRPC4, TRPC5 controls transport of the chemical calcium(2+) [PMID 1309948, 2457808, 2844759, 5961668, 6218823, 8107964 and 49 more].
Each of TRPC6, TRPC7 controls transport of the chemical calcium(2+) [PMID 1309948, 2457808, 2844759, 5961668, 6218823, 8107964 and 53 more].
Found in complexes with one another: ADORA1, GNAO1, GNB1, GNG10 [PMID 25733868].
Found in complexes with one another: BDKRB1, GNA11, GNB1, GNG12 [PMID 15004227, 25733868].
Found in complexes with one another: BDKRB2, GNA14, GNB1, GNG13 [PMID 25733868].
Found in complexes with one another: CHRM1, GNA15, GNB1, GNG2 [PMID 7972043, 9238069, 10518015, 15782186, 16099817, 16221676 and 2 more].
Found in complexes with one another: CHRM2, GNAQ, GNB1, GNG3 [PMID 15004227, 25733868].
Found in complexes with one another: CHRM3, GNA11, GNB1, GNG4 [PMID 25733868].
Found in complexes with one another: CHRM4, GNA11, GNB1, GNG5 [PMID 25733868].
Found in complexes with one another: CHRM5, GNA11, GNB1, GNG7 [PMID 25733868].
Found in complexes with one another: GNA11, GNB1, GNG8, GRM1 [PMID 25733868].
Found in complexes with one another: GNA11, GNB1, GNGT1, GRM2 [PMID 9739091, 25733868].
Found in complexes with one another: GNA11, GNB1, GNGT2, GRM3 [PMID 14734786].
Found in complexes with one another: GNA11, GNB1, GNG10, GRM4.
Found in complexes with one another: GNA11, GNB1, GNG10, GRM5.
Found in complexes with one another: GNA11, GNB1, GNG10, GRM6.
Found in complexes with one another: GNA11, GNB1, GNG10, GRM7.
Found in complexes with one another: GNA11, GNB1, GNG10, GRM8.
Found in complexes with one another: GNA11, GNB1, GNG10, GNRHR.
Found in complexes with one another: ADORA2A, GNAO1, GNB1, GNG10.
Found in complexes with one another: ADORA2B, GNAO1, GNB1, GNG10.
Found in complexes with one another: ADORA3, GNAO1, GNB1, GNG10.
Found in complexes with one another: DRD1, GNAO1, GNB1, GNG10.
Found in complexes with one another: DRD2, GNAO1, GNB1, GNG10.
Found in complexes with one another: DRD4, GNAO1, GNB1, GNG10.
Found in complexes with one another: DRD5, GNAO1, GNB1, GNG10.
Found in complexes with one another: GNAO1, GNB1, GNG10, GPR45.
Found in complexes with one another: GNAO1, GNB1, GNG10, OPRD1.
Found in complexes with one another: GNAO1, GNB1, GNG10, OPRK1.
Found in complexes with one another: GNAO1, GNB1, GNG10, OPRL1.
Found in complexes with one another: GNAO1, GNB1, GNG10, OPRM1.
Found in complexes with one another: GNAO1, GNB1, GNG10, SSTR1.
Found in complexes with one another: GNAO1, GNB1, GNG10, SSTR2.
Found in complexes with one another: GNAO1, GNB1, GNG10, SSTR3.
Found in complexes with one another: GNAO1, GNB1, GNG10, SSTR4.
Found in complexes with one another: GNAO1, GNB1, GNG10, SSTR5.
Found in complexes with one another: ADORA1, GNAO1, GNB2, GNG10 [PMID 25733868].
Found in complexes with one another: BDKRB1, GNA11, GNB2, GNG12 [PMID 25733868].
Found in complexes with one another: BDKRB2, GNA14, GNB2, GNG13 [PMID 25733868].
Found in complexes with one another: CHRM1, GNA15, GNB2, GNG2 [PMID 25733868].
Found in complexes with one another: CHRM2, GNAQ, GNB2, GNG3 [PMID 25733868].
Found in complexes with one another: CHRM3, GNA14, GNB2, GNG4 [PMID 25733868].
Found in complexes with one another: CHRM4, GNA14, GNB2, GNG5 [PMID 25733868].
Found in complexes with one another: CHRM5, GNA14, GNB2, GNG7 [PMID 25733868].
Found in complexes with one another: GNA14, GNB2, GNG8, GRM1 [PMID 25733868].
Found in complexes with one another: GNA14, GNB2, GNGT1, GRM2 [PMID 25733868].
Found in complexes with one another: GNA14, GNB2, GNGT2, GRM3.
Found in complexes with one another: GNA14, GNB2, GNG10, GRM4.
Found in complexes with one another: GNA14, GNB2, GNG12, GRM5.
Found in complexes with one another: GNA14, GNB2, GNG12, GRM6.
Found in complexes with one another: GNA14, GNB2, GNG12, GRM7.
Found in complexes with one another: GNA14, GNB2, GNG12, GRM8.
Found in complexes with one another: GNA14, GNB2, GNG12, GNRHR.
Found in complexes with one another: ADORA2A, GNB2, GNG12.
Found in complexes with one another: ADORA2B, GNB2, GNG12.
Found in complexes with one another: ADORA3, GNB2, GNG12.
Found in complexes with one another: DRD1, GNB2, GNG12.
Found in complexes with one another: DRD2, GNB2, GNG12.
Found in complexes with one another: DRD4, GNB2, GNG12.
Found in complexes with one another: DRD5, GNB2, GNG12.
Found in complexes with one another: GNB2, GNG12, GPR45.
Found in complexes with one another: GNB2, GNG12, OPRD1.
Found in complexes with one another: GNB2, GNG12, OPRK1.
Found in complexes with one another: GNB2, GNG12, OPRL1.
Found in complexes with one another: GNB2, GNG12, OPRM1.
Found in complexes with one another: GNB2, GNG12, SSTR1.
Found in complexes with one another: GNB2, GNG12, SSTR2.
Found in complexes with one another: GNB2, GNG12, SSTR3.
Found in complexes with one another: GNB2, GNG12, SSTR4.
Found in complexes with one another: GNB2, GNG12, SSTR5.
Found in complexes with one another: ADORA1, GNAO1, GNB4, GNG10 [PMID 25733868].
Found in complexes with one another: BDKRB1, GNA11, GNB4, GNG12 [PMID 25733868].
Found in complexes with one another: BDKRB2, GNA14, GNB4, GNG13 [PMID 25733868].
Found in complexes with one another: CHRM1, GNA15, GNB4, GNG2 [PMID 25733868].
Found in complexes with one another: CHRM2, GNAQ, GNB4, GNG3 [PMID 25733868].
Found in complexes with one another: CHRM3, GNA15, GNB4, GNG4 [PMID 25733868].
Found in complexes with one another: CHRM4, GNA15, GNB4, GNG5 [PMID 25733868].
Found in complexes with one another: CHRM5, GNA15, GNB4, GNG7 [PMID 25733868].
Found in complexes with one another: GNA15, GNB4, GNG8, GRM1 [PMID 25733868].
Found in complexes with one another: GNA15, GNB4, GNGT1, GRM2 [PMID 25733868].
Found in complexes with one another: GNA15, GNB4, GNGT2, GRM3.
Found in complexes with one another: GNA15, GNB4, GNG10, GRM4.
Found in complexes with one another: GNA15, GNB4, GNG12, GRM5.
Found in complexes with one another: GNA15, GNB4, GNG13, GRM6.
Found in complexes with one another: GNA15, GNB4, GNG13, GRM7.
Found in complexes with one another: GNA15, GNB4, GNG13, GRM8.
Found in complexes with one another: GNA15, GNB4, GNG13, GNRHR.
Found in complexes with one another: ADORA2A, GNB4, GNG13.
Found in complexes with one another: ADORA2B, GNB4, GNG13.
Found in complexes with one another: ADORA3, GNB4, GNG13.
Found in complexes with one another: DRD1, GNB4, GNG13.
Found in complexes with one another: DRD2, GNB4, GNG13.
Found in complexes with one another: DRD4, GNB4, GNG13.
Found in complexes with one another: DRD5, GNB4, GNG13.
Found in complexes with one another: GNB4, GNG13, GPR45.
Found in complexes with one another: GNB4, GNG13, OPRD1.
Found in complexes with one another: GNB4, GNG13, OPRK1.
Found in complexes with one another: GNB4, GNG13, OPRL1.
Found in complexes with one another: GNB4, GNG13, OPRM1.
Found in complexes with one another: GNB4, GNG13, SSTR1.
Found in complexes with one another: GNB4, GNG13, SSTR2.
Found in complexes with one another: GNB4, GNG13, SSTR3.
Found in complexes with one another: GNB4, GNG13, SSTR4.
Found in complexes with one another: GNB4, GNG13, SSTR5.
Found in complexes with one another: CHRM1, GNAO1, GNG12.
Found in complexes with one another: CHRM2, GNAO1, GNG13.
Found in complexes with one another: CHRM3, GNAO1, GNG2.
Found in complexes with one another: CHRM4, GNAO1, GNG3.
Found in complexes with one another: CHRM5, GNAO1, GNG4.
Found in complexes with one another: GNAO1, GNG5, GRM1.
Found in complexes with one another: GNAO1, GNG7, GRM2.
Found in complexes with one another: GNAO1, GNG8, GRM3.
Found in complexes with one another: GNAO1, GNGT1, GRM4.
Found in complexes with one another: GNAO1, GNGT2, GRM5 [PMID 11672421, 14734786].
Found in complexes with one another: GNAO1, GNG2, GRM6.
Found in complexes with one another: GNAO1, GNG2, GRM7.
Found in complexes with one another: GNAO1, GNG2, GRM8.
Found in complexes with one another: BDKRB1, GNAQ, GNG10.
Found in complexes with one another: CHRM1, GNA11, GNG10.
Found in complexes with one another: CHRM2, GNA11, GNG10.
Found in complexes with one another: CHRM3, GNAQ, GNG10.
Found in complexes with one another: CHRM4, GNAQ, GNG10.
Found in complexes with one another: CHRM5, GNAQ, GNG10.
Found in complexes with one another: GNAQ, GNG10, GRM1 [PMID 11672421, 14734786].
Found in complexes with one another: GNAQ, GNG10, GRM2 [PMID 14734786].
Found in complexes with one another: GNAQ, GNG10, GRM3 [PMID 14734786].
Found in complexes with one another: BDKRB2, GNA11, GNG10.
Found in complexes with one another: BDKRB2, GNAQ, GNG12.
Found in complexes with one another: CHRM2, GNA14, GNG12.
Found in complexes with one another: CHRM3, GNG12.
Found in complexes with one another: CHRM4, GNG12.
Found in complexes with one another: CHRM5, GNG12.
Found in complexes with one another: GNG12, GRM1.
Found in complexes with one another: GNG12, GRM2.
Found in complexes with one another: GNG12, GRM3.
Found in complexes with one another: GNAQ, GNG12, GRM4 [PMID 14734786].
Found in complexes with one another: ADORA1, GNG12.
Found in complexes with one another: BDKRB1, GNA11, GNG13.
Found in complexes with one another: CHRM1, GNAQ, GNG13.
Found in complexes with one another: CHRM3, GNG13.
Found in complexes with one another: CHRM4, GNG13.
Found in complexes with one another: CHRM5, GNG13.
Found in complexes with one another: GNG13, GRM1.
Found in complexes with one another: GNG13, GRM2.
Found in complexes with one another: GNG13, GRM3.
Found in complexes with one another: GNG13, GRM4.
Found in complexes with one another: GNAQ, GNG13, GRM5 [PMID 11672421, 14734786].
Found in complexes with one another: ADORA1, GNG13.
Found in complexes with one another: BDKRB1, GNA11, GNG2.
Found in complexes with one another: BDKRB2, GNA14, GNG2.
Found in complexes with one another: CHRM2, GNAQ, GNG2.
Found in complexes with one another: CHRM4, GNG2.
Found in complexes with one another: CHRM5, GNG2.
Found in complexes with one another: GNG2, GRM1.
Found in complexes with one another: GNG2, GRM2.
Found in complexes with one another: GNG2, GRM3.
Found in complexes with one another: GNG2, GRM4.
Found in complexes with one another: GNG2, GRM5.
Found in complexes with one another: GNAQ, GNG2, GNRHR.
Found in complexes with one another: ADORA1, GNG2.
Found in complexes with one another: ADORA2A, GNG2.
Found in complexes with one another: ADORA2B, GNG2.
Found in complexes with one another: ADORA3, GNG2.
Found in complexes with one another: DRD1, GNG2.
Found in complexes with one another: DRD2, GNG2.
Found in complexes with one another: DRD4, GNG2.
Found in complexes with one another: DRD5, GNG2.
Found in complexes with one another: GNG2, GPR45.
Found in complexes with one another: GNG2, OPRD1.
Found in complexes with one another: GNG2, OPRK1.
Found in complexes with one another: GNG2, OPRL1.
Found in complexes with one another: GNG2, OPRM1.
Found in complexes with one another: GNG2, SSTR1.
Found in complexes with one another: GNG2, SSTR2.
Found in complexes with one another: GNG2, SSTR3.
Found in complexes with one another: GNG2, SSTR4.
Found in complexes with one another: GNG2, SSTR5.
Found in complexes with one another: BDKRB1, GNA11, GNG3.
Found in complexes with one another: BDKRB2, GNA14, GNG3.
Found in complexes with one another: CHRM1, GNA15, GNG3.
Found in complexes with one another: CHRM3, GNG3.
Found in complexes with one another: CHRM5, GNG3.
Found in complexes with one another: GNG3, GRM1.
Found in complexes with one another: GNG3, GRM2.
Found in complexes with one another: GNG3, GRM3.
Found in complexes with one another: GNG3, GRM4.
Found in complexes with one another: GNG3, GRM5.
Found in complexes with one another: GNAQ, GNG3, GRM6 [PMID 14734786].
Found in complexes with one another: GNAQ, GNG3, GRM7 [PMID 14734786].
Found in complexes with one another: GNAQ, GNG3, GRM8 [PMID 14734786].
Found in complexes with one another: GNG3, GNRHR.
Found in complexes with one another: ADORA1, GNG3.
Found in complexes with one another: ADORA2A, GNG3.
Found in complexes with one another: ADORA2B, GNG3.
Found in complexes with one another: ADORA3, GNG3.
Found in complexes with one another: DRD1, GNG3.
Found in complexes with one another: DRD2, GNG3.
Found in complexes with one another: DRD4, GNG3.
Found in complexes with one another: DRD5, GNG3.
Found in complexes with one another: GNG3, GPR45.
Found in complexes with one another: GNG3, OPRD1.
Found in complexes with one another: GNG3, OPRK1.
Found in complexes with one another: GNG3, OPRL1.
Found in complexes with one another: GNG3, OPRM1.
Found in complexes with one another: GNG3, SSTR1.
Found in complexes with one another: GNG3, SSTR2.
Found in complexes with one another: GNG3, SSTR3.
Found in complexes with one another: GNG3, SSTR4.
Found in complexes with one another: GNG3, SSTR5.
Found in complexes with one another: BDKRB1, GNAQ, GNG4.
Found in complexes with one another: CHRM1, GNA14, GNG4.
Found in complexes with one another: CHRM2, GNA15, GNG4.
Found in complexes with one another: CHRM4, GNG4.
Found in complexes with one another: GNG4, GRM1.
Found in complexes with one another: GNG4, GRM2.
Found in complexes with one another: GNG4, GRM3.
Found in complexes with one another: GNG4, GRM4.
Found in complexes with one another: GNG4, GRM5.
Found in complexes with one another: GNG4, GRM6.
Found in complexes with one another: GNG4, GRM7.
Found in complexes with one another: GNG4, GRM8.
Found in complexes with one another: BDKRB2, GNA15, GNG4.
Found in complexes with one another: GNG4, GNRHR.
Found in complexes with one another: ADORA1, GNG4.
Found in complexes with one another: ADORA2A, GNG4.
Found in complexes with one another: ADORA2B, GNG4.
Found in complexes with one another: ADORA3, GNG4.
Found in complexes with one another: DRD1, GNG4.
Found in complexes with one another: DRD2, GNG4.
Found in complexes with one another: DRD4, GNG4.
Found in complexes with one another: DRD5, GNG4.
Found in complexes with one another: GNG4, GPR45.
Found in complexes with one another: GNG4, OPRD1.
Found in complexes with one another: GNG4, OPRK1.
Found in complexes with one another: GNG4, OPRL1.
Found in complexes with one another: GNG4, OPRM1.
Found in complexes with one another: GNG4, SSTR1.
Found in complexes with one another: GNG4, SSTR2.
Found in complexes with one another: GNG4, SSTR3.
Found in complexes with one another: GNG4, SSTR4.
Found in complexes with one another: GNG4, SSTR5.
Found in complexes with one another: BDKRB1, GNAQ, GNG5.
Found in complexes with one another: CHRM1, GNG5.
Found in complexes with one another: CHRM2, GNG5.
Found in complexes with one another: CHRM3, GNG5.
Found in complexes with one another: CHRM5, GNG5.
Found in complexes with one another: GNG5, GRM2.
Found in complexes with one another: GNG5, GRM3.
Found in complexes with one another: GNG5, GRM4.
Found in complexes with one another: GNG5, GRM5.
Found in complexes with one another: GNG5, GRM6.
Found in complexes with one another: GNG5, GRM7.
Found in complexes with one another: GNG5, GRM8.
Found in complexes with one another: BDKRB2, GNG5.
Found in complexes with one another: GNG5, GNRHR.
Found in complexes with one another: ADORA1, GNG5.
Found in complexes with one another: ADORA2A, GNG5.
Found in complexes with one another: ADORA2B, GNG5.
Found in complexes with one another: ADORA3, GNG5.
Found in complexes with one another: DRD1, GNG5.
Found in complexes with one another: DRD2, GNG5.
Found in complexes with one another: DRD4, GNG5.
Found in complexes with one another: DRD5, GNG5.
Found in complexes with one another: GNG5, GPR45.
Found in complexes with one another: GNG5, OPRD1.
Found in complexes with one another: GNG5, OPRK1.
Found in complexes with one another: GNG5, OPRL1.
Found in complexes with one another: GNG5, OPRM1.
Found in complexes with one another: GNG5, SSTR1.
Found in complexes with one another: GNG5, SSTR2.
Found in complexes with one another: GNG5, SSTR3.
Found in complexes with one another: GNG5, SSTR4.
Found in complexes with one another: GNG5, SSTR5.
Found in complexes with one another: BDKRB1, GNAQ, GNG7.
Found in complexes with one another: CHRM1, GNG7.
Found in complexes with one another: CHRM2, GNG7.
Found in complexes with one another: CHRM3, GNG7.
Found in complexes with one another: CHRM4, GNG7.
Found in complexes with one another: GNG7, GRM1.
Found in complexes with one another: GNG7, GRM3.
Found in complexes with one another: GNG7, GRM4.
Found in complexes with one another: GNG7, GRM5.
Found in complexes with one another: GNG7, GRM6.
Found in complexes with one another: GNG7, GRM7.
Found in complexes with one another: GNG7, GRM8.
Found in complexes with one another: BDKRB2, GNG7.
Found in complexes with one another: GNG7, GNRHR.
Found in complexes with one another: ADORA1, GNG7.
Found in complexes with one another: ADORA2A, GNG7.
Found in complexes with one another: ADORA2B, GNG7.
Found in complexes with one another: ADORA3, GNG7.
Found in complexes with one another: DRD1, GNG7.
Found in complexes with one another: DRD2, GNG7.
Found in complexes with one another: DRD4, GNG7.
Found in complexes with one another: DRD5, GNG7.
Found in complexes with one another: GNG7, GPR45.
Found in complexes with one another: GNG7, OPRD1.
Found in complexes with one another: GNG7, OPRK1.
Found in complexes with one another: GNG7, OPRL1.
Found in complexes with one another: GNG7, OPRM1.
Found in complexes with one another: GNG7, SSTR1.
Found in complexes with one another: GNG7, SSTR2.
Found in complexes with one another: GNG7, SSTR3.
Found in complexes with one another: GNG7, SSTR4.
Found in complexes with one another: GNG7, SSTR5.
Found in complexes with one another: BDKRB1, GNAQ, GNG8.
Found in complexes with one another: CHRM1, GNG8.
Found in complexes with one another: CHRM2, GNG8.
Found in complexes with one another: CHRM3, GNG8.
Found in complexes with one another: CHRM4, GNG8.
Found in complexes with one another: CHRM5, GNG8.
Found in complexes with one another: GNG8, GRM2.
Found in complexes with one another: GNG8, GRM4.
Found in complexes with one another: GNG8, GRM5.
Found in complexes with one another: GNG8, GRM6.
Found in complexes with one another: GNG8, GRM7.
Found in complexes with one another: GNG8, GRM8.
Found in complexes with one another: BDKRB2, GNG8.
Found in complexes with one another: GNG8, GNRHR.
Found in complexes with one another: ADORA1, GNG8.
Found in complexes with one another: ADORA2A, GNG8.
Found in complexes with one another: ADORA2B, GNG8.
Found in complexes with one another: ADORA3, GNG8.
Found in complexes with one another: DRD1, GNG8.
Found in complexes with one another: DRD2, GNG8.
Found in complexes with one another: DRD4, GNG8.
Found in complexes with one another: DRD5, GNG8.
Found in complexes with one another: GNG8, GPR45.
Found in complexes with one another: GNG8, OPRD1.
Found in complexes with one another: GNG8, OPRK1.
Found in complexes with one another: GNG8, OPRL1.
Found in complexes with one another: GNG8, OPRM1.
Found in complexes with one another: GNG8, SSTR1.
Found in complexes with one another: GNG8, SSTR2.
Found in complexes with one another: GNG8, SSTR3.
Found in complexes with one another: GNG8, SSTR4.
Found in complexes with one another: GNG8, SSTR5.
Found in complexes with one another: BDKRB1, GNAQ, GNGT1.
Found in complexes with one another: CHRM1, GNGT1.
Found in complexes with one another: CHRM2, GNGT1.
Found in complexes with one another: CHRM3, GNGT1.
Found in complexes with one another: CHRM4, GNGT1.
Found in complexes with one another: CHRM5, GNGT1.
Found in complexes with one another: GNGT1, GRM1.
Found in complexes with one another: GNGT1, GRM3.
Found in complexes with one another: GNGT1, GRM5.
Found in complexes with one another: GNGT1, GRM6.
Found in complexes with one another: GNGT1, GRM7.
Found in complexes with one another: GNGT1, GRM8.
Found in complexes with one another: BDKRB2, GNGT1.
Found in complexes with one another: GNGT1, GNRHR.
Found in complexes with one another: ADORA1, GNGT1.
Found in complexes with one another: ADORA2A, GNGT1.
Found in complexes with one another: ADORA2B, GNGT1.
Found in complexes with one another: ADORA3, GNGT1.
Found in complexes with one another: DRD1, GNGT1.
Found in complexes with one another: DRD2, GNGT1.
Found in complexes with one another: DRD4, GNGT1.
Found in complexes with one another: DRD5, GNGT1.
Found in complexes with one another: GNGT1, GPR45.
Found in complexes with one another: GNGT1, OPRD1.
Found in complexes with one another: GNGT1, OPRK1.
Found in complexes with one another: GNGT1, OPRL1.
Found in complexes with one another: GNGT1, OPRM1.
Found in complexes with one another: GNGT1, SSTR1.
Found in complexes with one another: GNGT1, SSTR2.
Found in complexes with one another: GNGT1, SSTR3.
Found in complexes with one another: GNGT1, SSTR4.
Found in complexes with one another: GNGT1, SSTR5.
Found in complexes with one another: BDKRB1, GNAQ, GNGT2 [PMID 14734786].
Found in complexes with one another: CHRM1, GNGT2.
Found in complexes with one another: CHRM2, GNGT2.
Found in complexes with one another: CHRM3, GNGT2.
Found in complexes with one another: CHRM4, GNGT2.
Found in complexes with one another: CHRM5, GNGT2.
Found in complexes with one another: GNGT2, GRM1 [PMID 11672421, 14734786].
Found in complexes with one another: GNGT2, GRM2 [PMID 14734786].
Found in complexes with one another: GNGT2, GRM4 [PMID 14734786].
Found in complexes with one another: GNGT2, GRM6 [PMID 14734786].
Found in complexes with one another: GNGT2, GRM7 [PMID 14734786].
Found in complexes with one another: GNGT2, GRM8 [PMID 14734786].
Found in complexes with one another: BDKRB2, GNGT2.
Found in complexes with one another: GNGT2, GNRHR.
Found in complexes with one another: ADORA1, GNGT2 [PMID 14734786].
Found in complexes with one another: ADORA2A, GNGT2 [PMID 14734786].
Found in complexes with one another: ADORA2B, GNGT2 [PMID 14734786].
Found in complexes with one another: ADORA3, GNGT2.
Found in complexes with one another: DRD1, GNGT2 [PMID 14734786].
Found in complexes with one another: DRD2, GNGT2 [PMID 14734786].
Found in complexes with one another: DRD4, GNGT2 [PMID 14734786].
Found in complexes with one another: DRD5, GNGT2 [PMID 14734786].
Found in complexes with one another: GNGT2, GPR45.
Found in complexes with one another: GNGT2, OPRD1.
Found in complexes with one another: GNGT2, OPRK1.
Found in complexes with one another: GNGT2, OPRL1.
Found in complexes with one another: GNGT2, OPRM1.
Found in complexes with one another: GNGT2, SSTR1.
Found in complexes with one another: GNGT2, SSTR2.
Found in complexes with one another: GNGT2, SSTR3.
Found in complexes with one another: GNGT2, SSTR4.
Found in complexes with one another: GNGT2, SSTR5.
Found in complexes with one another: BDKRB1, GNA14.
Found in complexes with one another: BDKRB1, GNA15.

Genes (118): ADORA1, ADORA2A, ADORA2B, ADORA3, ARHGEF1, BDKRB1, BDKRB2, CACNA1A, CACNA1B, CACNA1E, CHRM1, CHRM2, CHRM3, CHRM4, CHRM5, DNAJC27, DRD1, DRD2, DRD4, DRD5, GARNL3, GNA11, GNA14, GNA15, GNAO1, GNAQ, GNB1, GNB2, GNB3, GNB4, GNG10, GNG12, GNG13, GNG2, GNG3, GNG4, GNG5, GNG7, GNG8, GNGT1, GNGT2, GNRHR, GPR45, GPSM1, GPSM2, GRK2, GRK3, GRK4, GRK5, GRK6, GRK7, GRM1, GRM2, GRM3, GRM4, GRM5, GRM6, GRM7, GRM8, ITPR1, ITPR2, ITPR3, KCNJ3, KCNJ5, KCNJ6, KCNJ9, OPRD1, OPRK1, OPRL1, OPRM1, PLCB1, PLCB2, PLCB3, PLCB4, PRKCA, PRKCB, PRKCD, PRKCE, PRKCG, PRKCH, PRKCI, PRKCQ, PRKCZ, RAP1A, RAP1B, RAP1GAP, RASGRP1, RASGRP2, RASGRP3, RASGRP4, RGS1, RGS11, RGS12, RGS13, RGS14, RGS16, RGS17, RGS18, RGS19, RGS2, RGS3, RGS4, RGS5, RGS6, RGS7, RGS8, RGS9, RHOA, SSTR1, SSTR2, SSTR3, SSTR4, SSTR5, TRPC1, TRPC4, TRPC5, TRPC6, TRPC7
Small molecules (6): 1-phosphatidyl-1D-myo-inositol 4,5-bisphosphate; 1D-myo-inositol 1,4,5-trisphosphate; L-proline; calcium(2+); diglyceride; ligand